CALCRL (calcitonin receptor-like)
Signalling relations curated in SPIKE. Organism: Homo sapiens.

- Member of: SECRETIN receptors (family)
- Interacts with: CALCA (Y2H) [PMID 17145710]; RAMP1 (Y2H) [PMID 17145710]